Curated chemical-gene interactions, Comparative Toxicogenomics Database
Organism: Homo sapiens

The compound results in decreased activity of protein:
- SLC22A8 (PMID 36669674)

Compound: uniconazole (MeSH C092705)
